Pathway: gluconeogenesis
Organism: Clostridium botulinum (strain Langeland / NCTC 10281 / Type F)

Class: Carbohydrate biosynthesis

Member: Fructose-1,6-bisphosphatase class 3, gene fbp (CLI_0596), UniProt A7GAS1, EC 3.1.3.11
  beta-D-fructose 1,6-bisphosphate + H2O = beta-D-fructose 6-phosphate + phosphate [RHEA:11064]
  Cofactors: Mn(2+)
  Evidence for the pathway: by sequence model
Member: Glucose-6-phosphate isomerase, gene pgi (CLI_3449), UniProt A7GIL4, EC 5.3.1.9
  alpha-D-glucose 6-phosphate = beta-D-fructose 6-phosphate [RHEA:11816]
  Location: Cytoplasm
  Function: Catalyzes the reversible isomerization of glucose-6-phosphate to fructose-6-phosphate.
  Evidence for the pathway: by sequence model
Member: Triosephosphate isomerase, gene tpiA (CLI_0293), UniProt A7G9Y1, EC 5.3.1.1
  D-glyceraldehyde 3-phosphate = dihydroxyacetone phosphate [RHEA:18585]
  Location: Cytoplasm
  Function: Involved in the gluconeogenesis. Catalyzes stereospecifically the conversion of dihydroxyacetone phosphate (DHAP) to D-glyceraldehyde-3-phosphate (G3P).
  Evidence for the pathway: by sequence model
